Pathway figure: Fatty Acid Elongation and Cuticular Wax BiosynthesisPathways for the formation in epidermal cells of very long chain fatty acyl-CoAs (VLCFAs) and cuticular waxes
Paper: Acyl-Lipid Metabolism. Yonghua Li-Beisson, et al. Arabidopsis Book. 2010;8:e0133. PMC3244904, Figure 9
Possible Homo sapiens genes, matched automatically to the figure's text: CER1, FAS, ACACB, HIVEP3, AZIN2, ACACA, TBCE, DAND5, ACSL1

Caption: Fatty Acid Elongation and Cuticular Wax BiosynthesisPathways for the formation in epidermal cells of very long chain fatty acyl-CoAs (VLCFAs) and cuticular waxes. Analogous FA elongation pathways occur in all cells to produce VLCFA for sphingolipids, and in seeds for elongation of 18:1 to 20:1 and 22:1. Saturated C16 and C18 fatty acids, produced in the plastid (FAS), are esterifed to coenzyme A (CoA) by LACS. 16:0- and 18:0-CoA esters are elongated by reiteratively adding a two-carbon unit to the carboxy terminal to generate VLCFA wax precursors between 20 and 34 carbons in length. The endoplasmic reticulum (ER)-associated fatty acid elongase consists of four enzymatic activities (KCS, KCR, HACD, and ECR) that work sequentially to elongate the fully saturated acyl-CoA chains. Once the VLCFAs are synthesized, they are converted to cuticular waxes by the coordinated activities of a number of enzymes. A proportion of the elongated acyl-CoAs are hydrolyzed by a thioesterase to release free fatty acids. Conversely, free VLCFAs can be reactivated into CoA esters by LACS1. However, most of the elongated fatty acyl-CoAs enter one of two wax biosynthetic pathways: an alkane-forming pathway (also known as the decarbonylation pathway) that produces aldehydes, alkanes, secondary alcohols, and ketones, and a primary alcohol forming pathway (also known as the acyl reduction pathway) that produces primary alcohols and wax esters. The waxes are transported to the plasma membrane (PM) by an unknown mechanism, and transport across the PM is facilitated by ABC transporters (CER5 and ABCG). Lipid transfer proteins (LTPs) may be involved in transport of waxes across the cell wall in order to reach the final destination at the cuticle.Abbreviations: ABCG, ATP-binding cassette transporter G subfamily; ACC, acetyl-CoA carboxylase (Cytosolic; Homomeric); ADC, aldehyde decarbonylase; AlcFAR, alcohol-forming fatty acyl-CoA reductase; AldFAR, aldehyde-forming fatty acyl-CoA reductase; ATP-CL-α(β), ATP citrate lyase α(β) subunit; CER5, ECERIFERUM 5; ECR, enoyl-CoA reductase; HACD, hydroxyacyl-CoA dehydrase; KCS, ketoacyl-CoA synthase; KCR, ketoacyl-CoA reductase; LACS, long-chain acyl-CoA synthetase; LTP, lipid transfer protein; LTPG, GPI-anchored lipid transfer protein; MAH, midchain alkane hydroxylase; MAO, midchain alkanol oxidase; MCD, malonyl-CoA decarboxylase; THS, acyl-CoA thioesterase; VLCFA, very long-chain fatty acid; WS, wax synthase; WSD, bifunctional wax ester synthase/diacylglycerol acyltransferase.For additional details on genes involved in these reactions, please see http://aralip.plantbiology.msu.edu/pathways/fatty_acid_elongation_wax_biosynthesis
